MNXR116268: RXN-10011.c

Reaction: [1-(2-amino-7-methyl-4-oxo-7,8-dihydro-3H-pteridin-6-yl)]ethyl-(4-aminophenyl)-1-deoxy-D-ribitol (MNXM10402) + phosphate (MNXM9) = [1-(2-amino-7-methyl-4-oxo-7,8-dihydro-3H-pteridin-6-yl)]ethyl-(4-aminophenyl)-1-deoxy-D-ribitol 5'-phosphate (MNXM1101203) + H2O (WATER)
Mass and charge balanced.
Compounds:
- [1-(2-amino-7-methyl-4-oxo-7,8-dihydro-3H-pteridin-6-yl)]ethyl-(4-aminophenyl)-1-deoxy-D-ribitol (MNXM10402; metacycM:CPD-10768), C20H28N6O5, charge 0, SMILES C[C@@H]1NC2=C(N=C1[C@@H](C)NC1=CC=C(C[C@H](O)[C@H](O)[C@H](O)CO)C=C1)C(=O)NC(N)=N2
- phosphate (MNXM9; chebi:43474), HO4P, charge -2, SMILES [H]OP(=O)([O-])[O-]
- [1-(2-amino-7-methyl-4-oxo-7,8-dihydro-3H-pteridin-6-yl)]ethyl-(4-aminophenyl)-1-deoxy-D-ribitol 5'-phosphate (MNXM1101203; metacycM:CPD-10767), C20H27N6O8P, charge -2, SMILES C[C@@H]1NC2=C(N=C1[C@@H](C)NC1=CC=C(C[C@H](O)[C@H](O)[C@H](O)COP(=O)([O-])[O-])C=C1)C(=O)NC(N)=N2
- H2O (WATER; mnx:WATER), H2O, charge 0, SMILES [H]O[H]
EC numbers: 3.1.3

The same reaction in each source database:
- MetaCyc RXN-10011: [1-(2-amino-7-methyl-4-oxo-7,8-dihydro-3H-pteridin-6-yl)]ethyl-(4-aminophenyl)-1-deoxy-D-ribitol 5'-phosphate + H2O => [1-(2-amino-7-methyl-4-oxo-7,8-dihydro-3H-pteridin-6-yl)]ethyl-(4-aminophenyl)-1-deoxy-D-ribitol + phosphate
- ModelSEED rxn20802 (RXN-10011.c): H2O + 7,8-H2pterin-6-ylmethyl-l-(4-aminophenyl)-1-deoxy-D-ribitol 5'-phosphate = Phosphate + 7,8-H2pterin-6-ylmethyl-l-(4-aminophenyl)-1-deoxy-D-ribitol
